# potassium inwardly-rectifying channel subfamily J member 3
KEGG ortholog K04997
Symbol: KCNJ3, KIR3.1

[Pathways]
  Circadian entrainment (map04713)
  Retrograde endocannabinoid signaling (map04723)
  Glutamatergic synapse (map04724)
  Cholinergic synapse (map04725)
  Serotonergic synapse (map04726)
  Dopaminergic synapse (map04728)
  map04900 (map04900)
  Estrogen signaling pathway (map04915)
  Oxytocin signaling pathway (map04921)
  GnRH secretion (map04929)
  Morphine addiction (map05032)

[Functional classification]
  KEGG Orthology (KO) > Brite Hierarchies > Protein families: signaling and cellular processes > Ion channels
  Ion channels > Voltage-gated cation channels > Potassium channel, inwardly-rectifying (Kir)

[Genes in model organisms]
  Homo sapiens (human): KCNJ3
  Mus musculus (house mouse): Kcnj3
  Rattus norvegicus (rat): Kcnj3
  Danio rerio (zebrafish): kcnj19b, kcnj3a, kcnj3b, kcnj19a

[Cross-references]
  GO: 0015467
  TC: 1.A.2.1.12

[References]
  Jo HY et al. Kir3.1 channel is functionally involved in TLR4-mediated signaling. Biochem Biophys Res Commun 407:687-91 (2011) doi:10.1016/j.bbrc.2011.03.076
